Candidate Homo sapiens genes, from OCR of the figure and alias matching: CYP2E1, GCLC, CYP3A4, CYP1A2, ENDOG, BAX

Caption: Mechanism of APAP-induced hepatotoxicity. Excessive APAP is metabolized by CYP2E1 (as well as CYP1A2 and CYP3A4) to generate reactive metabolites (e.g., NAPQI), leading to glutathione (GSH) depletion, protein adduct formation, and mitochondrial oxidative stress. Subsequent activation of the ASK1/JNK signaling pathway contributes to GPX4 dysfunction, promotes lipid peroxidation, mitochondrial dysfunction, and mPTP opening, ultimately resulting in DNA fragmentation, hepatocyte necrosis, and DAMP-mediated inflammatory responses. In addition, APAP may induce cholestasis via BSEP inhibition and bile acid toxicity. ×: Indicate inhibition. Abbreviations: AIF, Apoptosis-inducing factor; APAP, Acetaminophen; ASK1, Apoptosis signal-regulating kinase 1; Bax/Bak, Bcl-2-associated X protein/Bcl-2 antagonist/killer 1; BSEP, Bile salt export pump; CYP1A2, Cytochrome P450 1A2; CYP2E1, Cytochrome P450 2E1; CYP3A4, Cytochrome P450 3A4; DAMPs, Damage-associated molecular patterns; EndoG, Endonuclease G; ETC, Electron transport chain; GCLC, Glutamate-cysteine ligase catalytic subunit; GPx4, Glutathione peroxidase 4; GSH, Glutathione; JNK, C-Jun N-terminal kinase; mPTP, Mitochondrial permeability transition pore; ONOO−, Peroxynitrite; ROS, Reactive oxygen species. Created with BioGDP.com [26]
Paper: Natural Alkaloids Against Liver Injury: Mechanistic Insights and Multi-Target Therapeutic Potential. Yating Xiao, et al. Biomolecules. 2026 Jun;16(6). PMC13297065, F1
Pathway figure: APAP-induced hepatotoxicity
